# Cytosol;Plasma membrane
Organism: Homo sapiens
Source: HPA subcellular, additional location

Members (72):
ACIN1, AIFM2, AKAP5, AKTIP, AMACR, ARHGAP29, ATP13A3, BTRC, CCDC97, CDCA4, CEBPE, CIMIP6, CLTB, COMTD1, COPRS, CRTC1, CYFIP2, DDX6, DNAJB4, DNAJC9, ETS2, FAM72A, FAM72B, FAM72C, FAM72D, GCC1, GNAS, HCFC2, HCK, HSFX2, IKZF5, IL16, IL1R1, IMUP, KCNQ1, KLF9, KRTAP25-1, LMTK2, LNX2, MICAL3, MLF2, MMACHC, MPHOSPH8, N4BP2, NAIF1, NCOA1, NSFL1C, PDLIM4, PGPEP1L, PHLDB3
PIK3R6, PIP4K2A, PNISR, POU2F3, PPP4C, PTPN4, RFLNB, RGR, RNF166, RTL4, SC5D, SFSWAP, STAMBP, SUCLG1, SYMPK, TCIM, TRIP6, TSGA13, UBTD1, VWA5B1, XPO6, ZNF18